Kinetic measurements of one enzymatic reaction
Clostridium acetobutylicum: maltose-6'-phosphate glucosidase (EC 3.2.1.122), malH (Q97LM4). Source: Genes malh and pagl of Clostridium acetobutylicum ATCC 824 encode NAD+- and Mn2+-dependent phospho-alpha-glucosidase(s) (PMID 14570887).
  - forward direction; activated by 1,4-Dithiothreitol; cofactor Mn2+, NAD+; rate law Michaelis-Menten; recombinant; pH 7.5, 37 °C; Km(Trehalulose 6'-phosphate) 0.00192 M, concentration(1,4-Dithiothreitol) 0.02 M, concentration(Mn2+) 0.001 M, concentration(unknown compound) 0.05 to 0.15 mg/ml, concentration(Trehalulose 6'-phosphate) 0.0002 to 0.003 M, Vmax 7.167e-06 mol s^-1 g^-1, concentration(NAD+) 0.001 M
Klebsiella pneumoniae: maltose-6'-phosphate glucosidase (EC 3.2.1.122).
  - forward direction; recombinant; pH 7.5; concentration(Trehalulose 6'-phosphate) 0.0002 to 0.004 M, Km(Trehalulose 6'-phosphate) 0.00123 ± 0.0001 M, concentration(unknown compound) 0.045 mg/ml, concentration(Mn2+) 0.001 M, concentration(NAD+) 0.001 M, Vmax 1.483e-05 ± 5e-07 mol s^-1 g^-1

Reaction: H2O + Trehalulose 6'-phosphate <-> alpha-D-Glucose 6-phosphate + D-Fructose (SABIO-RK)